MNXR144126: 2-hydroxylamino-4,6-dinitrotoluene 2-O-glucosyltransferase

Reaction: UDP (MNXM1102128) + 2-hydroxylamino-4,6-dinitrotoluene-O-beta-D-glucoside (MNXM14264) + H(+) (MNXM1) = UDP-alpha-D-glucose (MNXM1364019) + 2-hydroxylamino-4,6-dinitrotoluene (MNXM2475)
Mass and charge balanced.
Compounds:
- UDP (MNXM1102128; chebi:58223), C9H11N2O12P2, charge -3, SMILES O=C1C=CN([C@@H]2O[C@H](COP(=O)([O-])OP(=O)([O-])[O-])[C@@H](O)[C@H]2O)C(=O)N1
- 2-hydroxylamino-4,6-dinitrotoluene-O-beta-D-glucoside (MNXM14264; chebi:231521), C13H17N3O10, charge 0, SMILES CC1=C([N+](=O)[O-])C=C([N+](=O)[O-])C=C1NO[C@@H]1O[C@H](CO)[C@@H](O)[C@H](O)[C@H]1O
- H(+) (MNXM1; mnx:PROTON), H, charge 1, SMILES [H+]
- UDP-alpha-D-glucose (MNXM1364019; chebi:58885), C15H22N2O17P2, charge -2, SMILES O=C1C=CN([C@@H]2O[C@H](COP(=O)([O-])OP(=O)([O-])O[C@H]3O[C@H](CO)[C@@H](O)[C@H](O)[C@H]3O)[C@@H](O)[C@H]2O)C(=O)N1
- 2-hydroxylamino-4,6-dinitrotoluene (MNXM2475; chebi:19644), C7H7N3O5, charge 0, SMILES CC1=C([N+](=O)[O-])C=C([N+](=O)[O-])C=C1NO
EC numbers: 2.4.1

The same reaction in each source database:
- MetaCyc RXN-9743 (2-hydroxylamino-4,6-dinitrotoluene 2-O-glucosyltransferase): UDP-alpha-D-glucose + 2-hydroxylamino-4,6-dinitrotoluene => 2-hydroxylamino-4,6-dinitrotoluene-O-glucoside + UDP + H+
- Rhea 80471: 2-hydroxylamino-4,6-dinitrotoluene + UDP-alpha-D-glucose = 2-hydroxylamino-4,6-dinitrotoluene-O-beta-D-glucoside + UDP + H(+)
- ModelSEED rxn25802 (RXN-9743.c): 2-Hydroxylamino-4,6-dinitrotoluene + UDP-GLUCOSE = UDP + 2-HADNT O-glucoside
- ModelSEED rxn41146 (2-hydroxylamino-4,6-dinitrotoluene 2-O-glucosyltransferase): UDP-glucose + 2-Hydroxylamino-4,6-dinitrotoluene = UDP + 2-HADNT O-glucoside
